Organism: Clostridium perfringens (strain SM101 / Type A)

Member: Phosphate acyltransferase, gene plsX (CPR_1692), UniProt Q0SSA0, EC 2.3.1.274
  a fatty acyl-[ACP] + phosphate = an acyl phosphate + holo-[ACP] [RHEA:42292]
  Location: Cytoplasm
  Function: Catalyzes the reversible formation of acyl-phosphate (acyl-PO(4)) from acyl-[acyl-carrier-protein] (acyl-ACP). This enzyme utilizes acyl-ACP as fatty acyl donor, but not acyl-CoA.
  Evidence for the pathway: by sequence model

Pathway: phospholipid metabolism (lipid metabolism) in Clostridium perfringens (strain SM101 / Type A).
